ModelSEED biochemistry: compounds

Fluperlapine (cpd07852): formula C19H21FN3, charge 1, mass 309.0; SMILES C[NH+]1CCN(C2=Nc3cc(F)ccc3Cc3ccccc32)CC1; InChIKey OBWGMKKHCLHVIE-UHFFFAOYSA-O; KEGG C10967
Idazoxan (cpd07853): formula C11H13N2O2, charge 1, mass 205.0; SMILES c1ccc2c(c1)OCC(C1=[NH+]CCN1)O2; InChIKey HPMRFMKYPGXPEP-UHFFFAOYSA-O; KEGG C10968
SC-1271 (cpd07854): formula C18H14ClN2O4, charge -1, mass 357.0; SMILES CCCOc1cccc2c1c(=O)c(C(=O)[O-])nn2-c1ccc(Cl)cc1; InChIKey VFYQJNIDOUTUCX-UHFFFAOYSA-M; synonyms 1-(4'-Chlorophenyl)-1,4-dihydro-4-oxo-5-propoxycinnoline-3- carboxylic acid; 1-(4'-Chlorophenyl)-1,4-dihydro-4-oxo-5-propoxycinnoline-3-carboxylic acid; KEGG C10969
SK&F 86466 (cpd07855): formula C11H15ClN, charge 1, mass 195.0; SMILES C[NH+]1CCc2cccc(Cl)c2CC1; InChIKey RSRUDTPYRBLHEO-UHFFFAOYSA-O; synonyms Benalfocin; KEGG C10970
Isoimide (cpd07856): formula C14H12BrNO2, charge 0, mass 306.0; SMILES O=C1O/C(=N\c2ccc(Br)cc2)C2=C1CCCC2; InChIKey VZUHQRBBQSLSHS-SSZFMOIBSA-N; synonyms N-(Bromophenyl)-3,4,5,6-tetrahydroisophthalimide; KEGG C10971
Imide (cpd07857): formula C14H12BrNO2, charge 0, mass 306.0; SMILES O=C1C2=C(CCCC2)C(=O)N1c1ccc(Br)cc1; InChIKey DEMFUFJSZCRLRV-UHFFFAOYSA-N; synonyms N-(4-Bromophenyl)-3,4,5,6-tetrahydrophthalimide; KEGG C10972
Thiadiazolidinone (cpd07858): formula C12H12BrN3OS, charge 0, mass 326.0; SMILES O=c1s/c(=N\c2ccc(Br)cc2)n2n1CCCC2; InChIKey UXHCYSLUHBOEGI-KAMYIIQDSA-N; synonyms 5-(4-Bromophenylimino)-3,4-tetramethylene-1,3,4-thiadiazolidin-2-one; KEGG C10973
Triazolidinonethione (cpd07860): formula C12H12BrN3OS, charge 0, mass 326.0; SMILES O=c1n(-c2ccc(Br)cc2)c(=S)n2n1CCCC2; InChIKey JJFWXELSEBZXEF-UHFFFAOYSA-N; synonyms 4-Bromophenyl-1,2-tetramethylene-1,2,4-triazolidin-3-one-5-thione; KEGG C10975
1-Oxa-2-oxo-3-methylcycloheptane (cpd07861): formula C7H12O2, charge 0, mass 128.0; SMILES CC1CCCCOC1=O; InChIKey IYBOGQYZTIIPNI-UHFFFAOYSA-N; KEGG C10976
Thiadiazolidinethione (cpd07862): formula C12H12BrN3S2, charge 0, mass 342.0; SMILES S=c1s/c(=N\c2ccc(Br)cc2)n2n1CCCC2; InChIKey ICRCGJXKHDVZBV-KAMYIIQDSA-N; synonyms 5-(4-Bromophenylimino)-3,4-tetramethylene-1,3,4-thiadiazolidine-2- thione; 5-(4-Bromophenylimino)-3,4-tetramethylene-1,3,4-thiadiazolidine-2-thione; KEGG C10977
Triazolidinedithione (cpd07863): formula C12H12BrN3S2, charge 0, mass 342.0; SMILES S=c1n(-c2ccc(Br)cc2)c(=S)n2n1CCCC2; InChIKey LXNKRCQRMCZKJB-UHFFFAOYSA-N; synonyms 4-Bromophenyl-1,2-tetramethylene-1,2,4-triazolidine-3,5-dithione; KEGG C10978
Chlozolinate (cpd07864): formula C13H11Cl2NO5, charge 0, mass 331.0; SMILES CCOC(=O)C1(C)OC(=O)N(c2cc(Cl)cc(Cl)c2)C1=O; InChIKey IGUYEXXAGBDLLX-UHFFFAOYSA-N; synonyms Dichlozolinate; KEGG C10979
Bifenthrin (cpd07865): formula C23H22ClF3O2, charge 0, mass 422.0; SMILES Cc1c(COC(=O)C2C(/C=C(\Cl)C(F)(F)F)C2(C)C)cccc1-c1ccccc1; InChIKey OMFRMAHOUUJSGP-UNOMPAQXSA-N; KEGG C10980
Vinclozolin (cpd07866): formula C12H9Cl2NO3, charge 0, mass 285.0; SMILES C=CC1(C)OC(=O)N(c2cc(Cl)cc(Cl)c2)C1=O; InChIKey FSCWZHGZWWDELK-UHFFFAOYSA-N; KEGG C10981
Cyfluthrin (cpd07867): formula C22H18Cl2FNO3, charge 0, mass 433.0; SMILES CC1(C)C(C=C(Cl)Cl)C1C(=O)OC(C#N)c1ccc(F)c(Oc2ccccc2)c1; InChIKey QQODLKZGRKWIFG-UHFFFAOYSA-N; KEGG C10982
Cyhalothrin (cpd07868): formula C23H19ClF3NO3, charge 0, mass 449.0; SMILES CC1(C)C(/C=C(\Cl)C(F)(F)F)C1C(=O)OC(C#N)c1cccc(Oc2ccccc2)c1; InChIKey ZXQYGBMAQZUVMI-UNOMPAQXSA-N; KEGG C10983
Cypermethrin (cpd07869): formula C22H19Cl2NO3, charge 0, mass 415.0; SMILES CC1(C)C(C=C(Cl)Cl)C1C(=O)OC(C#N)c1cccc(Oc2ccccc2)c1; InChIKey KAATUXNTWXVJKI-UHFFFAOYSA-N; synonyms cyano(3-phenoxyphenyl)methyl 3-(2,2-dichloroethenyl)-2,2-dimethylcyclopropanecarboxylate; KEGG C10984; MetaCyc CPD-22551
Decamethrin (cpd07870): formula C22H19Br2NO3, charge 0, mass 505.0; SMILES CC1(C)[C@H](C(=O)O[C@H](C#N)c2cccc(Oc3ccccc3)c2)[C@@H]1C=C(Br)Br; InChIKey OWZREIFADZCYQD-NSHGMRRFSA-N; synonyms Deltamethrin; KEGG C10985
Procymidone (cpd07871): formula C13H11Cl2NO2, charge 0, mass 283.0; SMILES CC12CC1(C)C(=O)N(c1cc(Cl)cc(Cl)c1)C2=O; InChIKey QXJKBPAVAHBARF-UHFFFAOYSA-N; KEGG C10986
NDPS (cpd07872): formula C10H7Cl2NO2, charge 0, mass 243.0; SMILES Oc1ccc(O)n1-c1cc(Cl)cc(Cl)c1; InChIKey HNVSYVKTRLKRRZ-UHFFFAOYSA-N; synonyms N-(3,5-Dichlorophenyl)succinimide; KEGG C10987
Pydrin (cpd07873): formula C25H22ClNO3, charge 0, mass 419.0; SMILES CC(C)C(C(=O)OC(C#N)c1cccc(Oc2ccccc2)c1)c1ccc(Cl)cc1; InChIKey NYPJDWWKZLNGGM-UHFFFAOYSA-N; synonyms Fenvalerate; KEGG C10988
Fluvalinate (cpd07874): formula C26H22ClF3N2O3, charge 0, mass 502.0; SMILES CC(C)C(Nc1ccc(C(F)(F)F)cc1Cl)C(=O)OC(C#N)c1cccc(Oc2ccccc2)c1; InChIKey INISTDXBRIBGOC-UHFFFAOYSA-N; KEGG C10989
S-23031 (cpd07875): formula C21H23ClFNO5, charge 0, mass 423.0; SMILES CCCCCOC(=O)COc1cc(N2C(=O)C3=C(CCCC3)C2=O)c(F)cc1Cl; InChIKey IRECWLYBCAZIJM-UHFFFAOYSA-N; synonyms Flumiclorac pentyl; KEGG C10990
Resmethrin (cpd07876): formula C22H26O3, charge 0, mass 338.0; SMILES CC(C)=CC1C(C(=O)OCc2coc(Cc3ccccc3)c2)C1(C)C; InChIKey VEMKTZHHVJILDY-UHFFFAOYSA-N; KEGG C10991
Tefluthrin (cpd07877): formula C17H14ClF7O2, charge 0, mass 418.0; SMILES Cc1c(F)c(F)c(COC(=O)C2C(/C=C(\Cl)C(F)(F)F)C2(C)C)c(F)c1F; InChIKey ZFHGXWPMULPQSE-WTKPLQERSA-N; KEGG C10992
S-23121 (cpd07878): formula C18H15ClFNO3, charge 0, mass 347.0; SMILES C#CC(C)Oc1cc(N2C(=O)C3=C(CCCC3)C2=O)c(F)cc1Cl; InChIKey ONNQFZOZHDEENE-UHFFFAOYSA-N; synonyms Flumipropyn; KEGG C10993
Amdro (cpd07879): formula C25H25F6N4, charge 1, mass 494.0; SMILES CC1(C)CNC(NN=C(/C=C/c2ccc(C(F)(F)F)cc2)/C=C/c2ccc(C(F)(F)F)cc2)=[NH+]C1; InChIKey IQVNEKKDSLOHHK-FNCQTZNRSA-O; synonyms Hydramethylnon; KEGG C10994
Mitac (cpd07880): formula C19H25N3, charge 2, mass 293.0; SMILES Cc1ccc(/[NH+]=C/N(C)/C=[NH+]/c2ccc(C)cc2C)c(C)c1; InChIKey QXAITBQSYVNQDR-ZIOPAAQOSA-P; synonyms Amitraz; KEGG C10995
Daminozide (cpd07881): formula C6H11N2O3, charge -1, mass 159.0; SMILES CN(C)NC(=O)CCC(=O)[O-]; InChIKey NOQGZXFMHARMLW-UHFFFAOYSA-M; KEGG C10996
Guazatine (cpd07882): formula C18H44N7, charge 3, mass 358.0; SMILES NC(=[NH2+])NCCCCCCCC[NH2+]CCCCCCCC[NH+]=C(N)N; InChIKey RONFGUROBZGJKP-UHFFFAOYSA-Q; synonyms Iminoctadine; KEGG C10997; MetaCyc GUAZATINE
4-Aminobiphenyl (cpd07883): formula C12H11N, charge 0, mass 169.0; SMILES Nc1ccc(-c2ccccc2)cc1; InChIKey DMVOXQPQNTYEKQ-UHFFFAOYSA-N; KEGG C10998
Methylenebis(chloroaniline) (cpd07884): formula C13H12Cl2N2, charge 0, mass 266.0; SMILES Nc1ccc(Cc2ccc(N)c(Cl)c2)cc1Cl; InChIKey IBOFVQJTBBUKMU-UHFFFAOYSA-N; synonyms 4,4'-Methylene-bis-(2-chloroaniline); MOCA; KEGG C10999
DCNA (cpd07885): formula C6H4Cl2N2O2, charge 0, mass 206.0; SMILES Nc1c(Cl)cc([N+](=O)[O-])cc1Cl; InChIKey BIXZHMJUSMUDOQ-UHFFFAOYSA-N; synonyms 2,6-Dichloro-4-nitroaniline; Dichloran; Dicloran; KEGG C11000
Isofenphos (cpd07887): formula C15H24NO4PS, charge 0, mass 345.0; SMILES CCOP(=S)(NC(C)C)Oc1ccccc1C(=O)OC(C)C; InChIKey HOQADATXFBOEGG-UHFFFAOYSA-N; KEGG C11002
2,4-DMA (cpd07888): formula C8H11N, charge 0, mass 121.0; SMILES Cc1ccc(N)c(C)c1; InChIKey CZZZABOKJQXEBO-UHFFFAOYSA-N; synonyms 2,4-Dimethylaniline; 2,4-Xylidine; KEGG C11003
Linuron (cpd07892): formula C9H10Cl2N2O2, charge 0, mass 248.0; SMILES CON(C)C(=O)Nc1ccc(Cl)c(Cl)c1; InChIKey XKJMBINCVNINCA-UHFFFAOYSA-N; synonyms 3-(3,4-dichlorophenyl)-1-methoxy-1-methylurea; N; N'-(3,4-dichlorophenyl)-N-methoxy-N-methylurea; KEGG C11007; MetaCyc CPD-16760; reaction: H2O + Linuron => CO2 + 3,4-Dichloroaniline + N,O-dimethylhydroxylamine (rxn42147)
2,6-DNT (cpd07893): formula C7H6N2O4, charge 0, mass 182.0; SMILES Cc1c([N+](=O)[O-])cccc1[N+](=O)[O-]; InChIKey XTRDKALNCIHHNI-UHFFFAOYSA-N; synonyms 1-methyl-2,6-dinitrobenzene; 2,6-Dinitrotoluene; 2,6-dinitromethylbenzene; 2,6-dinitrotoluene; 2-methyl-1,3-dinitrobenzene; KEGG C11008; MetaCyc CPD-9133; ChEBI 957; reaction: NADH + O2 + H+ + 2,6-DNT => NAD + Nitrite + 3-methyl-4-nitrocatechol (rxn25172)
Chlorbromuron (cpd07894): formula C9H10BrClN2O2, charge 0, mass 293.0; SMILES CON(C)C(=O)Nc1ccc(Br)c(Cl)c1; InChIKey NLYNUTMZTCLNOO-UHFFFAOYSA-N; synonyms chlorobromuron; KEGG C11009; MetaCyc CPD-23259; reaction: H2O + Chlorbromuron => CO2 + N,O-dimethylhydroxylamine + 4-bromo-3-chloroaniline (rxn58571)
2-Fluoroaniline (cpd07895): formula C6H6FN, charge 0, mass 111.0; SMILES Nc1ccccc1F; InChIKey FTZQXOJYPFINKJ-UHFFFAOYSA-N; synonyms o-Fluoroaniline; KEGG C11010
Pencycuron (cpd07897): formula C19H21ClN2O, charge 0, mass 328.0; SMILES O=C(Nc1ccccc1)N(Cc1ccc(Cl)cc1)C1CCCC1; InChIKey OGYFATSSENRIKG-UHFFFAOYSA-N; KEGG C11012
3-Fluoroaniline (cpd07898): formula C6H6FN, charge 0, mass 111.0; SMILES Nc1cccc(F)c1; InChIKey QZVQQUVWFIZUBQ-UHFFFAOYSA-N; synonyms m-Fluoroaniline; KEGG C11013
4-Fluoroaniline (cpd07899): formula C6H6FN, charge 0, mass 111.0; SMILES Nc1ccc(F)cc1; InChIKey KRZCOLNOCZKSDF-UHFFFAOYSA-N; synonyms p-Fluoroaniline; KEGG C11014
Aldicarb (cpd07900): formula C7H14N2O2S, charge 0, mass 190.0; SMILES CNC(=O)O/N=C/C(C)(C)SC; InChIKey QGLZXHRNAYXIBU-WEVVVXLNSA-N; synonyms 2-methyl-2-(methylthio)propanal, O-((methylamino)carbonyl)oxime; 2-methyl-2-(methylthio)propionaldehyde O-(methylcarbamoyl)oxime; 2-methyl-N-[(methylcarbamoyl)oxy]-2-(methylsulfanyl)propan-1-imine; KEGG C11015; MetaCyc CPD-24543; reaction: H2O + H+ + Aldicarb => CO2 + Methanamine + aldicarb oxime (rxn60670)
Diphenylamine (cpd07901): formula C12H11N, charge 0, mass 169.0; SMILES c1ccc(Nc2ccccc2)cc1; InChIKey DMBHHRLKUKUOEG-UHFFFAOYSA-N; synonyms DPA; N,N-Diphenylamine; KEGG C11016; MetaCyc CPD-9937; reaction: NADH + O2 + H+ + Diphenylamine => NAD + Catechol + Aniline (rxn21893)
BAS 490 F (cpd07902): formula C18H19NO4, charge 0, mass 313.0; SMILES CO/N=C(/C(=O)OC)c1ccccc1COc1ccccc1C; InChIKey ZOTBXTZVPHCKPN-HTXNQAPBSA-N; synonyms Kresoxim-methyl; KEGG C11017
Azinphos methyl (cpd07903): formula C10H12N3O3PS2, charge 0, mass 317.0; SMILES COP(=S)(OC)SCn1nnc2ccccc2c1=O; InChIKey CJJOSEISRRTUQB-UHFFFAOYSA-N; synonyms Azinphos-methyl; KEGG C11018
Pendimethalin (cpd07904): formula C13H19N3O4, charge 0, mass 281.0; SMILES CCC(CC)Nc1c([N+](=O)[O-])cc(C)c(C)c1[N+](=O)[O-]; InChIKey CHIFOSRWCNZCFN-UHFFFAOYSA-N; KEGG C11019
2,4-DP (cpd07905): formula C9H7Cl2O3, charge -1, mass 233.0; SMILES CC(Oc1ccc(Cl)cc1Cl)C(=O)[O-]; InChIKey MZHCENGPTKEIGP-UHFFFAOYSA-M; synonyms 2-(2,4-Dichlorophenoxy)propionic acid; Dichlorprop; KEGG C11020
Diclofop methyl (cpd07906): formula C16H14Cl2O4, charge 0, mass 340.0; SMILES COC(=O)C(C)Oc1ccc(Oc2ccc(Cl)cc2Cl)cc1; InChIKey BACHBFVBHLGWSL-UHFFFAOYSA-N; KEGG C11021
Cremart (cpd07907): formula C13H21N2O4PS, charge 0, mass 332.0; SMILES CCOP(=S)(NC(C)CC)Oc1cc(C)ccc1[N+](=O)[O-]; InChIKey OEYOMNZEMCPTKN-UHFFFAOYSA-N; synonyms Butamifos; KEGG C11022
O-Ethyl-O-(5-methyl-4-nitrophenyl)(1- methylpropyl)phosphoramidothioate (cpd07908): formula C13H21N2O4PS, charge 0, mass 332.0; SMILES CCOP(=S)(NC(C)CC)Oc1ccc([N+](=O)[O-])c(C)c1; InChIKey QTPNBILFQRXLNR-UHFFFAOYSA-N; synonyms O-Ethyl-O-(5-methyl-4-nitrophenyl)(1-methylpropyl)phosphoramidothioate; KEGG C11023
Fenoxaprop ethyl (cpd07909): formula C18H16ClNO5, charge 0, mass 361.0; SMILES CCOC(=O)C(C)Oc1ccc(Oc2nc3ccc(Cl)cc3o2)cc1; InChIKey PQKBPHSEKWERTG-UHFFFAOYSA-N; synonyms Fenoxaprop-ethyl; KEGG C11024; MetaCyc CPD-19392
Coumaphos (cpd07910): formula C14H16ClO5PS, charge 0, mass 362.0; SMILES CCOP(=S)(OCC)Oc1ccc2c(C)c(Cl)c(=O)oc2c1; InChIKey BXNANOICGRISHX-UHFFFAOYSA-N; KEGG C11025; MetaCyc CPD-8964; reaction: H2O + Coumaphos => H+ + DETP + chlorferone (rxn60553)
Coumaphos anti-dimer (cpd07911): formula C28H32Cl2O10P2S2, charge 0, mass 724.0; SMILES CCOP(=S)(OCC)Oc1ccc2c(c1)OC(=O)[C@]1(Cl)[C@]2(C)[C@]2(Cl)C(=O)Oc3cc(OP(=S)(OCC)OCC)ccc3[C@]21C; InChIKey KPPSNIXPCINDBZ-WXIAYYLYSA-N; KEGG C11026
Coumaphos syn-dimer (cpd07912): formula C28H32Cl2O10P2S2, charge 0, mass 724.0; SMILES CCOP(=S)(OCC)Oc1ccc2c(c1)OC(=O)[C@]1(Cl)[C@@]2(C)[C@]2(Cl)C(=O)Oc3cc(OP(=S)(OCC)OCC)ccc3[C@@]21C; InChIKey KPPSNIXPCINDBZ-ZVBOOHQUSA-N; KEGG C11027